Fungal induction of necroptosis
Fungal-Induced Programmed Cell Death. Thomas J. Williams, et al. J Fungi (Basel). 2021 Mar;7(3):231. PMC8003624, F3

Fungal induction of necroptosis. Canonical necroptosis occurs through the recognition of tumor necrosis factor (TNF)-α by TNF receptor 1 (TNFR1). In the absence of caspase-8, receptor-interacting serine/threonine-protein kinase (RIPK)-1 is allowed to phosphorylate RIPK3 which in turn phosphorylates mixed-lineage kinase domain-like (MLKL). Phosphorylated MLKL oligomerizes and translocates to the cell membrane forming pores leading to lytic death, and therefore, the release of pro-inflammatory cytokines and damage-associated molecular patterns (DAMP). Necroptosis can be induced in response to fungi through recognition by the main fungal pattern recognition receptor dectin-1. In this pathway, caspase recruitment domain-containing protein 9 (CARD9) downstream of dectin-1 interacts with RIPK1, allowing it to phosphorylate RIPK3 and in turn the phosphorylation of MLKL, leading to necroptotic death through the specific recognition of fungi. Of note, germination of phagocytosed A. fumigatus conidia can lead to calcineurin-dependent lateral transfer from the infected macrophage undergoing necroptosis to a healthy macrophage to aid in fungal control, a process termed metaforosis.

Possible Homo sapiens genes, matched automatically to the figure's text: SYK, TRAF2, CARD9, RIPK1, RIPK3, BCL10, MALT1, FADD, TRADD, MLKL
